Causal activity model. Organism: Mus musculus.

1. activity of Nfix [PMID 29106906]
   occurs in: spinal cord [PMID 29106906]
   part of: astrocyte differentiation [PMID 29106906]

2. activity of Nfib [PMID 29106906]
   part of: gene expression [PMID 29106906]

3. activity of Nfia [PMID 29106906]
   part of: gene expression [PMID 29106906]

4. activity of Nfix [PMID 29106906]
   occurs in: cerebral cortex ventricular zone [PMID 29106906]

5. activity of Nfix [PMID 29106906]
   part of: oligodendrocyte differentiation [PMID 29106906]

6. RNA polymerase II cis-regulatory region sequence-specific DNA binding, enabled by Nfib [PMID 29106906]

Gene products: Nfia, Nfib, Nfix

Model: Nfix mouse PMID:29106906